Reaction: caffeine:ubiquinone oxidoreductase
KEGG reaction R07980

[Equation]
Caffeine + Ubiquinone + H2O <=> 1,3,7-Trimethyluric acid + Ubiquinol

[Compounds]
* H2O (C00001, H2O)
* Ubiquinol (C00390, C14H20O4(C5H8)n)
* Ubiquinone (C00399, C14H18O4(C5H8)n)
* Caffeine (C07481, C8H10N4O2)
* 1,3,7-Trimethyluric acid (C16361, C8H10N4O3)

[Substrate-product pairs]
* Ubiquinol / Ubiquinone (RC00061)
* Caffeine / 1,3,7-Trimethyluric acid (RC02017)

[Pathways]
* Caffeine metabolism (map00232)
* Microbial metabolism in diverse environments (map01120)

[Enzymes]
* caffeine dehydrogenase (EC 1.17.5.2)

[Orthologs]
* caffeine dehydrogenase subunit alpha (cdhA, K21673)
* caffeine dehydrogenase subunit beta (cdhB, K21674)
* caffeine dehydrogenase subunit gamma (cdhC, K21675)

[Cross-references]
* RHEA: 47151
